TFIID complex
Organism: Mus musculus
Source: CORUM 5.0

Subunits:
1. Taf1
2. Taf10
3. Taf11
4. Taf12
5. Taf2
6. Taf4
7. Taf5
8. Taf6
9. Taf7
10. Taf8
11. Taf9
12. Tbp